Reaction catalysed:
- cytidine(2278) in 25S rRNA + S-adenosyl-L-methionine = 5-methylcytidine(2278) in 25S rRNA + S-adenosyl-L-homocysteine + H(+)
Rhea reactions: cytidine(2278) in 25S rRNA + S-adenosyl-L-methionine = 5-methylcytidine(2278) in 25S rRNA + S-adenosyl-L-homocysteine + H(+) (RHEA:43180)

Swiss-Prot proteins (1 in 1 organisms):
- Saccharomyces cerevisiae (strain ATCC 204508 / S288c) (Baker's yeast): RCM1 (P53972)

This is EC 2.1.1.311, 25S rRNA (cytosine(2278)-C(5))-methyltransferase.
Class: Transferases (EC 2.-.-.-) > Transferring one-carbon groups (EC 2.1.-.-) > Methyltransferases (EC 2.1.1.-)
Comments:
- The enzyme, found in eukaryotes, is specific for 25S cytosine(2278).
- The numbering corresponds to the enzyme from the yeast Saccharomyces cerevisiae.
